Organism: Homo sapiens
Source: CPAD, cancer

Members (69):
ANXA1, ANXA2, ARL6IP5, ASIC1, ASIC3, BCL2, BMAL1, CCL21, CCN1, CCR7, CD274, CDK8, CISD2, CXCL12, CXCR4, DIRAS3, DNMT1, EEF2K, GLI1, GPR87, GSK3B, HIC1, HNRNPA2B1, HOXA10, HSP90AA1, IGF1, IL17A, IL1B, IL6, KIF15, KRAS, MEN1, MMP7, MSLN, NAMPT, NFKB1, NHERF1, NODAL, NOTCH3, NTN1, OGFR, PAK4, PAWR, PCSK6, PIM3, PLK1, POSTN, POU5F1, PREX2, PROM1
PTEN, PTK2, REG4, S100A4, SBF2, SKI, SLC39A4, SRPX2, TGFA, TNC, TNFSF10, TRIM29, TRPM7, TUFT1, TUG1, UHRF1, USP22, USP39, XIAP

Category: Pancreatic cancer